Target: kallikrein related peptidase 5
Class: enzyme
Family: S1: Chymotrypsin
Genes: human KLK5; mouse Klk5; rat Klk5

Ligands:
1. compound 3 [PMID: 23849879] (inhibitor, inhibition; pIC50 6.6; human; PMID 23849879)
2. compound 4d [PMID: 25489658] (inhibitor, inhibition; pIC50 6.0; human; PMID 25489658)